Glycoprotein hormone receptors
Organism: Homo sapiens
Source: HGNC, mainclass

Members (3):
FSHR, LHCGR, TSHR